HRB1 (SGD:S000004949)
GO-CAM causal activity model. Organism: Saccharomyces cerevisiae S288C.

Annotated activities:
- HRB1 has RNA binding [PMID 14676199]
- HRB1 has chromatin binding [PMID 14769921]
- HRB1 has mRNA binding [PMID 23222640]
- HRB1 acts in nuclear mRNA surveillance [PMID 24452287]
Other statements:
- HRB1 (located in cytoplasm) [PMID 9499403]
- HRB1 (located in nucleus) [PMID 9499403]